Acetaminophen
Brachionus koreanus, Comparative Toxicogenomics Database, MeSH D000082

Acetaminophen affects the expression of mRNA:
- ACHE (PMID 24028855)

Acetaminophen results in decreased activity of protein:
- ACHE (PMID 24028855)
